TXNDC12 (Homo sapiens): relations recorded in KEGG
These relations were computed from reaction records, so a cited paper may support only one of the underlying steps.

TXNDC12 catalyses a step that follows the step catalysed by GLO1; HAGH.
TXNDC12 catalyses a step that precedes the step catalysed by GLO1.